C1a-C1b:*-O2b:C1c-C1b; C1c-C1b:O1a-*:C1a+C1c-C1b+C1c
KEGG reaction class RC00526 (atom-type changes at the reaction centre, the different atoms and the matched atoms)

[Substrate-product pairs]
* L-Threonine / O-Phospho-L-homoserine

[Reactions]
* O-Phospho-L-homoserine + H2O <=> L-Threonine + Orthophosphate (R01466)
